# flumazenil
Type: synthetic organic, approved drug

Targets:
GABAA receptor α1 subunit [GABRA1] (allosteric modulator, antagonist, non-selective; pKi 9.1; human; Antagonist at α1 receptors, but allosteric modulator at other subtypes.; PMID 30275042)
GABAA receptor α2 subunit [GABRA2] (allosteric modulator, non-selective; pKi 9.1; human; Antagonist at α1 receptors, but allosteric modulator at other subtypes.; PMID 30275042)
GABAA receptor α3 subunit [GABRA3] (allosteric modulator, non-selective; pKi 9.0; human; Antagonist at α1 receptors, but allosteric modulator at other subtypes.; PMID 30275042, 20303942)
GABAA receptor α4 subunit [Gabra4] (allosteric modulator, positive; pKi 7.0; rat; Antagonist at α1 receptors, but allosteric modulator at other subtypes.; PMID 7799410)
GABAA receptor α5 subunit [GABRA5] (allosteric modulator, non-selective; pKi 9.2; human; Antagonist at α1 receptors, but allosteric modulator at other subtypes.; PMID 30275042)
GABAA receptor α6 subunit [GABRA6] (allosteric modulator, partial agonist, non-selective; pKi 6.8; human; low affinity; PMID 30275042)